Compound: Cicutoxin
KEGG compound C08402

Properties:
Formula: C17H22O2
Exact mass: 258.1620
Mol weight: 258.35

Classification:
Lipids > FA  Fatty acyls > FA05 Fatty alcohols
Phytochemical compounds > Fatty acids related compounds > Fatty acids > Polyynes
Natural toxins > Phytotoxins > Others > Polyynes

Cross-references:
CAS: 505-75-9
PubChem: 10598
LIPIDMAPS: LMFA05000647
KNApSAcK: C00001277
NIKKAJI: J6.227H
